ATCAY: pathway-derived functional interactions
Reactome functional interaction network. Organism: Homo sapiens.

ATCAY is acted on by [expression control] EP300.